CEP97: pathway-derived functional interactions
Reactome functional interaction network. Organism: Homo sapiens.

- CEP97 is functionally linked, without direction, to [same complex, shared input] C2CD3, CEP164, CEP83, CEP89, FBF1, MARK4, SCLT1, TTBK2.
- CEP97 is functionally linked, without direction, to [same complex] ACTR1A, AKAP9, ALMS1, CCP110, CDK1, CDK5RAP2, CEP131, CEP135, CEP152, CEP162, CEP192, CEP250, CEP290, CEP41, CEP43, CEP57, CEP63, CEP70, CEP72, CEP76, CEP78, CETN2, CKAP5, CLASP1, CNTRL, CPAP, CSNK1D, CSNK1E, DCTN1, DCTN2, DCTN3, DYNC1H1, DYNC1I2, DYNLL1, HAUS1, HAUS2, HAUS3, HAUS4, HAUS5, HAUS6, HAUS7, HAUS8, HSP90AA1, IQCB1, KIF24, MAPRE1, NDE1, NEDD1, NEK2, NINL, ODF2, OFD1, PAFAH1B1, PCM1, PCNT, PLK1, PLK4, PPP2R1A, PRKACA, PRKAR2B, SDCCAG8, SFI1, SSNA1, TUBA1A, TUBA4A, TUBB, TUBB4A, TUBB4B, TUBG1, YWHAE, YWHAG.